Regulon: redD regulon
Species: Streptomyces coelicolor A3(2)
Database: Abasy Atlas
Regulator gene: SCO5877

Activated targets (17):
- SCO5885: weak evidence
- SCO5883: weak evidence
- SCO5884: weak evidence
- SCO5882: weak evidence
- SCO5887: weak evidence
- SCO5892: weak evidence
- SCO5893: weak evidence
- SCO5890: weak evidence
- SCO5886: weak evidence
- SCO5896: weak evidence
- SCO5891: weak evidence
- SCO5894: weak evidence
- SCO5895: weak evidence
- SCO5898: weak evidence
- SCO5889: weak evidence
- fabH3 (SCO5888): weak evidence
- SCO5897: weak evidence
